Reactions and enzymes of one metabolic pathway
- alanine dehydrogenase (EC 1.4.1.1) [Bacillus subtilis subsp. subtilis str. 168 ald]; glutamate synthase (NADH) (EC 1.4.1.14) [Saccharomyces cerevisiae S288C GLT1; Arabidopsis thaliana GLT1]; glutamate dehydrogenase (EC 1.4.1.2) [Saccharomyces cerevisiae S288C GDH2; Bacillus subtilis subsp. subtilis str. 168 rocG, gudB]; aspartate dehydrogenase (EC 1.4.1.21); secondary-alkyl amine dehydrogenase [NAD(P)+] (EC 1.4.1.28); glutamate dehydrogenase [NAD(P)+] (EC 1.4.1.3) [Homo sapiens GLUD1, GLUD2; Mus musculus Glud1; Arabidopsis thaliana GDH1, GDH2, GSH3]; glutamate dehydrogenase (NADP+) (EC 1.4.1.4) [Saccharomyces cerevisiae S288C GDH1, GDH3; Escherichia coli K-12 gdhA]; L-amino-acid dehydrogenase (EC 1.4.1.5): L-glutamate + H2O + NAD+ = 2-oxoglutarate + NH3 + NADH + H+
   note: NADPH (ec 1.4.1.3 and 1.4.1.4, see R00248); natural substrates
   ids: KEGG R00243; MetaCyc GLUTAMATE-DEHYDROGENASE-NADP+-RXN_WOP,GLUTAMATE-DEHYDROGENASE-RXN; SABIO-RK 755; BRENDA BR36868
Gene names in square brackets are Swiss-Prot proteins with that EC number.

Pathway: L-glutamate degradation I (MetaCyc pathway; reactions matched in BKMS-react)